MNXR135380: reaction in the MetaNetX namespace

Reaction: 3-geranyl-4-hydroxybenzoate = 2-Polyprenylphenol
Not balanced or not checked.
Compounds:
- 3-geranyl-4-hydroxybenzoate (MNXM3841; chebi:60878), C17H21O3, charge -1, SMILES CC(C)=CCC/C(C)=C/CC1=C(O)C=CC(C(=O)[O-])=C1
- 2-Polyprenylphenol (MNXM738039; seedM:cpd12780)

The same reaction in each source database:
- ModelSEED rxn06830: 2-Polyprenylphenol = 4-Hydroxy-3-polyprenylbenzoate
